MNXR169299: 3,8-divinyl protochlorophyllide a 8-vinyl-reductase (NADPH)

Reaction: H(+) (MNXM1) + NADPH (MNXM738702) + 3,8-divinyl protochlorophyllide a (MNXM741307) = NADP(+) (MNXM5) + protochlorophyllide a (MNXM738916)
Mass and charge balanced.
Compounds:
- H(+) (MNXM1; mnx:PROTON), H, charge 1, SMILES [H+]
- NADPH (MNXM738702; chebi:57783), C21H26N7O17P3, charge -4, SMILES NC(=O)C1=CN([C@@H]2O[C@H](COP(=O)([O-])OP(=O)([O-])OC[C@H]3O[C@@H](N4C=NC5=C4N=CN=C5N)[C@H](OP(=O)([O-])[O-])[C@@H]3O)[C@@H](O)[C@H]2O)C=CC1
- 3,8-divinyl protochlorophyllide a (MNXM741307; chebi:58632), C35H28MgN4O5, charge -2, SMILES C=CC1=C(C)C2=CC3=[N+]4C(=C5C6=C(C(=O)[C-]5C(=O)OC)C(C)=C5C=C7C(C=C)=C(C)C8=[N+]7[Mg-2]4(N2C1=C8)N56)C(CCC(=O)[O-])=C3C
- NADP(+) (MNXM5; chebi:58349), C21H25N7O17P3, charge -3, SMILES NC(=O)C1=CC=C[N+]([C@@H]2O[C@H](COP(=O)([O-])OP(=O)([O-])OC[C@H]3O[C@@H](N4C=NC5=C4N=CN=C5N)[C@H](OP(=O)([O-])[O-])[C@@H]3O)[C@@H](O)[C@H]2O)=C1
- protochlorophyllide a (MNXM738916; chebi:83350), C35H30MgN4O5, charge -2, SMILES C=CC1=C(C)C2=CC3=[N+]4C(=C5C6=C(C(=O)[C-]5C(=O)OC)C(C)=C5C=C7C(CC)=C(C)C8=[N+]7[Mg-2]4(N2C1=C8)N56)C(CCC(=O)[O-])=C3C
EC numbers: 1.3.1.75 (3,8-divinyl protochlorophyllide a 8-vinyl-reductase (NADPH))

The same reaction in each source database:
- Rhea 48884: protochlorophyllide a + NADP(+) = 3,8-divinyl protochlorophyllide a + NADPH + H(+)
